Transcription factor: NR5A2 (nuclear receptor subfamily 5 group A member 2)
Organism: Homo sapiens
Source: OmniPath curated transcription factor targets

Targets, with the resources that list them (13):
- ABCB11 (ATP binding cassette subfamily B member 11): CollecTRI, DoRothEA, ExTRI, TRRUST; PMID 18270374
- ABCG5 (ATP binding cassette subfamily G member 5): CollecTRI, DoRothEA, ExTRI, NTNU.Curated, TRRUST; PMID 15121760
- ABCG8 (ATP binding cassette subfamily G member 8): CollecTRI, DoRothEA, ExTRI, NTNU.Curated, TRRUST; PMID 15121760
- CCNE1 (cyclin E1): CollecTRI, DoRothEA, ExTRI, NTNU.Curated, TRRUST; PMID 15327767, 19041685
- CEL (carboxyl ester lipase): CollecTRI, DoRothEA, ExTRI, HTRI, HTRIdb, NTNU.Curated; PMID 12853459
- CETP (cholesteryl ester transfer protein): CollecTRI, DoRothEA, ExTRI, NTNU.Curated, TRRUST; PMID 11331284
- CYP11A1 (cytochrome P450 family 11 subfamily A member 1): CollecTRI, DoRothEA, ExTRI, HOCOMOCO, TRRUST; PMID 15613430, 19067654
- CYP11B1 (cytochrome P450 family 11 subfamily B member 1): CollecTRI, DoRothEA, DoRothEA-A, HTRI, HTRIdb, SIGNOR, TRRUST; PMID 11564608
- CYP19A1 (cytochrome P450 family 19 subfamily A member 1): CollecTRI, DoRothEA, ExTRI, NTNU.Curated, SIGNOR, TRRUST; PMID 11927588, 12672674, 12865342, 14593077, 14736734, 15026173, 15094793, 16019206 and 11 more
- HSD3B2 (hydroxy-delta-5-steroid dehydrogenase, 3 beta- and steroid delta-isomerase 2): CollecTRI, DoRothEA, ExTRI, SIGNOR, TRRUST; PMID 14671206, 15928316, 19022561, 23874725
- NR5A2 (nuclear receptor subfamily 5 group A member 2): CollecTRI, DoRothEA, ExTRI, NTNU.Curated, TRRUST; PMID 11590139, 11668176, 12853459, 14593077, 18191017, 18628394, 23689136, 8666201
- SLC10A2 (solute carrier family 10 member 2): CollecTRI, DoRothEA, ExTRI, GOA, TRRUST; PMID 12456679
- STAR (steroidogenic acute regulatory protein): CollecTRI, DoRothEA, ExTRI, GEREDB, SIGNOR, TRRUST; PMID 15181096, 18628394, 19022561, 19455657
